L 735821
KEGG compound C13853

Properties:
- Formula: C25H19Cl2N3O2
- Exact mass: 463.0854
- Mol weight: 464.3433

Cross-references:
- PubChem: 854098
- ChEBI: 34807
- NIKKAJI: J1.675.972D
